MNXR189796: phosphatidylinositol-3,4-bisphosphate 4-phosphatase

Reaction: a 1,2-diacyl-sn-glycero-3-phospho-(1D-myo-inositol-3,4-bisphosphate) + H2O = a 1,2-diacyl-sn-glycero-3-phospho-(1D-myo-inositol-3-phosphate) + phosphate
Mass and charge balanced.
Compounds:
- a 1,2-diacyl-sn-glycero-3-phospho-(1D-myo-inositol-3,4-bisphosphate) (MNXM1106033; chebi:57658), C11H14O19P3*2, charge -5, SMILES [*]C(=O)OC[C@H](COP(=O)([O-])O[C@H]1[C@H](O)[C@@H](O)[C@H](OP(=O)([O-])[O-])[C@@H](OP(=O)([O-])[O-])[C@H]1O)OC([*])=O
- H2O (WATER; mnx:WATER), H2O, charge 0, SMILES [H]O[H]
- a 1,2-diacyl-sn-glycero-3-phospho-(1D-myo-inositol-3-phosphate) (MNXM1364134; chebi:58088), C11H15O16P2*2, charge -3, SMILES [*]C(=O)OC[C@H](COP(=O)([O-])O[C@@H]1[C@H](O)[C@H](OP(=O)([O-])[O-])[C@@H](O)[C@H](O)[C@H]1O)OC([*])=O
- phosphate (MNXM9; chebi:43474), HO4P, charge -2, SMILES [H]OP(=O)([O-])[O-]
EC numbers: 3.1.3.66 (phosphatidylinositol-3,4-bisphosphate 4-phosphatase)

The same reaction in each source database:
- Rhea 17193: a 1,2-diacyl-sn-glycero-3-phospho-(1D-myo-inositol-3,4-bisphosphate) + H2O = a 1,2-diacyl-sn-glycero-3-phospho-(1D-myo-inositol-3-phosphate) + phosphate
